2-Phospho-4-(Cytidine-5-diphosphate)-2-C-methyl-D-erythritol (cpd30002) in ModelSEED biochemistry

Formed in:
- ATP + 4-(Cytidine 5-diphosphate)-2-C-methyl-D-Erythritol <=> ADP + 2-Phospho-4-(Cytidine-5-diphosphate)-2-C-methyl-D-erythritol (rxn34019, EC 2.7.1.148)
Consumed in:
- 2-Phospho-4-(Cytidine-5-diphosphate)-2-C-methyl-D-erythritol <=> CMP + 2-C-methyl-D-erythritol2-4-cyclodiphosphate (rxn34020, EC 4.6.1.12)